Pathway figure: Ferroptosis-associated metabolic networks
Paper: Metabolic networks in ferroptosis. Shihui Hao, et al. Oncol Lett. 2018 Apr;15(4):5405-5411. PMC5844144, F1
Automatic matches of the figure's words to Homo sapiens gene names (unchecked): CBS, ME1, KLHL27, G6PD, PGD, GPX4, ACSL4, ACACA, LPCAT3

Caption: Ferroptosis-associated metabolic networks. Several metabolic pathways are involved in ferroptosis in cells. The trans-sulfuration and pentose phosphate pathways are crucial for Cys and GSH maintenance, which promote ferroptosis. GSH synthesis involves selenoproteins, including glutathione peroxidase 4. The mevalonate pathway, which sustains isopentenyl pyrophosphate/farnesyl pyrophosphate for selenoproteins, may also be a major cellular redox regulator. Furthermore, lipid peroxidation is regulated by metabolic enzymes in lipid synthesis. Inducers of ferroptosis are indicated in red, and inhibitors of ferroptosis are indicated in green. The question marks indicate the stochastic relationships between molecules. GSH, glutathione.
